Curated chemical-gene interactions, Comparative Toxicogenomics Database
Organism: Sus scrofa

The compound results in increased expression of mRNA:
- IFNG, IL10, IL12A, IL6, TGFB1 (PMID 16973119)

The compound analog results in increased expression of protein:
- SELE, SELP, VCAM1 (PMID 16797888)

The compound results in increased expression of protein:
- PTGS2 (PMID 16055675)

Interactions in context:
- Sirolimus inhibits the reaction [the compound analog results in increased expression of SELP protein] (PMID 16797888)
- Sirolimus inhibits the reaction [the compound analog results in increased expression of VCAM1 protein] (PMID 16797888)

Compound: Zymosan (MeSH D015054)
